MNXR139708: hydrogen-sulfide:flavocytochrome c oxidoreductase

Reaction: sulfur + H(+) + 2 Ferrocytochrome c = hydrogen sulfide + 2 Ferricytochrome c
Mass and charge balanced.
Compounds:
- sulfur (MNXM1107418; chebi:26833), S, charge 0, SMILES S
- H(+) (MNXM1; mnx:PROTON), H, charge 1, SMILES [H+]
- Ferrocytochrome c (MNXM731957; keggC:C00126), C42H44FeN8O8S2*4, charge 0, SMILES [*]NC(=O)[C@H](CSC(C)C1=C(C)/C2=C/C3=C(C(C)SC[C@H](NC([*])=O)C(=O)N[*])C(C)=C4/C=C5\N=C(/C=C6C(/CCC(=O)O)=C(C)/C(=C/C1=N2)N/6[Fe]N43)C(CCC(=O)O)=C5C)NC([*])=O
- hydrogen sulfide (MNXM1366460; chebi:29919), HS, charge -1, SMILES [H][S-]
- Ferricytochrome c (MNXM731952; keggC:C00125), C42H44FeN8O8S2*4, charge 1, SMILES [*]NC(=O)[C@H](CSC(C)C1=C(C)/C2=C/C3=C(C(C)SC[C@H](NC([*])=O)C(=O)N[*])C(C)=C4/C=C5\N=C(/C=C6C(/CCC(=O)O)=C(C)/C(=C/C1=N2)N/6[Fe+]N43)C(CCC(=O)O)=C5C)NC([*])=O
EC numbers: 1.8.2.3 (sulfide-cytochrome-c reductase (flavocytochrome c))

The same reaction in each source database:
- KEGG R09499 (hydrogen-sulfide:flavocytochrome c oxidoreductase): Hydrogen sulfide + 2 Ferricytochrome c <=> Sulfur + 2 Ferrocytochrome c + 2 H+
